yeast-GEM: Tryptophan metabolism
Organism: Saccharomyces cerevisiae S288C
21 reactions and 16 genes.

- H2O + indol-3-ylacetaldehyde + NAD → 2 H+ + indole-3-acetate + NADH in the mitochondrion. aldehyde dehydrogenase (indole-3-acetaldehyde, NAD) (EC 1.2.1.5), encoded by ALD4.
- H2O + indol-3-ylacetaldehyde + NADP(+) → 2 H+ + indole-3-acetate + NADPH in the mitochondrion. aldehyde dehydrogenase (indole-3-acetaldehyde, NADP) (EC 1.2.1.5), encoded by ALD5 or ALD4. PMID 9675847.
- H+ + indole-3-pyruvate → CO2 + indol-3-ylacetaldehyde in the cytoplasm. indole-3-pyruvate decarboxylase (EC 4.1.1.-, 4.1.1.1, 4.1.1.43, 4.1.1.74), encoded by PDC6 or PDC1 or PDC5. PMID 12902239.
- H2O + indol-3-ylacetaldehyde + NADP(+) → 2 H+ + indole-3-acetate + NADPH in the cytoplasm. aldehyde dehydrogenase (indole-3-acetaldehyde, NADP) (EC 1.2.1.4), encoded by ALD6.
- H2O + indol-3-ylacetaldehyde + NAD → 2 H+ + indole-3-acetate + NADH in the cytoplasm. Indole-3-acetaldehyde:NAD+ oxidoreductase (EC 1.2.1.3), encoded by HFD1. added after new annotation (PR #142)
- L-tryptophan + oxygen → N-formyl-L-kynurenine in the cytoplasm. L-tryptophan:oxygen 2,3-oxidoreductase (decyclizing) (EC 1.13.11.52), encoded by BNA2. PMID 12062417.
- H2O + N-formyl-L-kynurenine → formate + H+ + L-kynurenine in the cytoplasm. N-formyl-L-kynurenine amidohydrolase (EC 3.5.1.9), encoded by BNA7. PMID 18205391.
- H2O + L-kynurenine → anthranilate + H+ + L-alanine in the cytoplasm. kynureninase (EC 3.7.1.3), encoded by BNA5. PMID 12062417.
- L-kynurenine + pyruvate ⇌ H2O + L-alanine + kynurenic acid in the cytoplasm. kynurenine aminotransferase (EC 2.6.1.7), encoded by BNA3. PMID 18205391. MetaNetX ID curated (PR #220) | alternative MetaNetX ID MNXR99596 (PR #220) | model.S(610,847) curated (PR #222)
- 2 H+ + NADPH + kynurenic acid → H2O + NADP(+) + quinaldic acid in the cytoplasm. spontaneous kynurenic acid to quinaldic acid, no gene assigned. PMID 18205391. MetaNetX ID curated (PR #220) | KEGG ID curated (PR #220) | model.S(951,848) curated (PR #222) | model.S(955,848) curated (PR #222) | model.S(610,848) curated (PR #222) | model.S(601,848) curated (PR #222)
- H+ + L-kynurenine + NADPH + oxygen → 3-hydroxy-L-kynurenine + H2O + NADP(+) in the cytoplasm. kynurenine 3-monooxygenase (EC 1.14.13.9), encoded by BNA4. PMID 12062417.
- 3-hydroxy-L-kynurenine + H2O → 3-hydroxyanthranilate + H+ + L-alanine in the cytoplasm. 3-hydroxy-L-kynurenine hydrolase (EC 3.7.1.3), encoded by BNA5. model.S(601,40) curated (PR #222)
- 3-hydroxyanthranilate + oxygen → 2-amino-3-carboxymuconate-6-semialdehyde in the cytoplasm. 3-hydroxyanthranilate 3,4-dioxygenase (EC 1.13.11.6), encoded by BNA1. PMID 9539135. KEGG ID curated (PR #220) | model.S(601,42) curated (PR #222)
- 2-amino-3-carboxymuconate-6-semialdehyde → H+ + H2O + quinolinate in the cytoplasm. spontaneous 2-amino-3-carboxymuconate-6-semialdehyde to quinolinate, no gene assigned. PMID 18205391. model.S(601,849) curated (PR #222)
- 2-oxoglutarate + 3-hydroxy-L-kynurenine → H2O + L-glutamate + xanthurenate in the cytoplasm. 3-hydroxykynurenine aminotransferase (2-oxoglutarate) (EC 2.6.1.7), encoded by BNA3. New rxns from databases curation (PR #304)
- 2-oxoglutarate + L-kynurenine → L-glutamate + 4-(2-aminophenyl)-2,4-dioxobutanoate in the cytoplasm. kynurenine aminotransferase (2-oxoglutarate) (EC 2.6.1.7), encoded by BNA3. New rxns from databases curation (PR #304)
- 10-formyl-THF + L-tyrosine → H+ + N-formyl-L-tyrosine + THF in the cytoplasm. L-tyrosine N-formyltransferase, encoded by DIT1. PMID 8706696.
- H+ + 2 N-formyl-L-tyrosine + NADPH → N,N'-diformyldityrosine + NADP(+) in the cytoplasm. N-formyltyrosine oxidase (EC 1.14.14.-), encoded by DIT2 and DIT1. PMID 8706696. MetaNetX ID curated (PR #220)
- cerotic acid + phytosphingosine → ceramide-2 (C26) + H2O in the endoplasmic reticulum. phytoceramidase (EC 1.14.14.-), encoded by DIT2. MetaNetX ID curated (PR #220) | alternative MetaNetX ID MNXR110323 (PR #220) | model.S(611,709) curated (PR #222)
- H2O + (Indol-3-yl)acetamide → ammonium + indole-3-acetate in the cytoplasm. Indole-3-acetamide amidohydrolase (EC 3.5.1.4), encoded by AMD2. added after new annotation (PR #142) | rxnDirection curated (PR #227)
- H2O + NAD + 5-Hydroxyindoleacetaldehyde ⇌ 2 H+ + NADH + 5-Hydroxyindoleacetate in the cytoplasm. 5-Hydroxyindoleacetaldehyde:NAD+ oxidoreductase (EC 1.2.1.3), encoded by HFD1. added after new annotation (PR #142) | model.S(601,3662) curated (PR #222)

Genes: BNA5, BNA1, ALD4, ALD6, ALD5, PDC6, PDC1, PDC5, BNA4, BNA2, DIT1, BNA7, DIT2, BNA3, AMD2, HFD1